SynGO synapse annotation of Slc8a1
GO-CAM causal activity model. Organism: Rattus norvegicus.
Rationale: Ultrastructural localization of NCX1 in the cerebral cortex and hippocampus CA1. Preembedding immunoperoxidase and silver-enhanced immunogold procedures were used. Figure 4b shows NCX1 immunoparticles associated to microtubules, mitochondria, and plasma membrane in several dendritic profiles. Figure 4C shows dendritic spines labelled by the DAB reaction, indicating expression of NCX1. The corresponding axons are not labelled. Figure 4D - particles associated with the membrane in the vicinity of the PSD in the CA1 stratum radiatum. Table 1 presents a quantification of the immunolabeling, and shows that a large portion of NCX1 profiles the cerebral cortex and in the hippocampus are in dendrites and spines. Antibody:'NCX1 protein was detected by using a commercially available mouse monoclonal IgG antibody (R3F1; Swant, Bellinzona, Switzerland)'. Figure 1 demonstrated antibody specificity in western blotting of hippocampus, heart and cortex homogenates in comparison with a recombinant protein produced in HEK cells. Strong WB signals with little cross-reactivity are a good indication for the antibody specificity.. Experimental description: 'Sprague-Dawley male adult albino rats (200-300 g) were used in these studies'

Annotated activities:
1. activity of Slc8a1 [electron microscopy, immunodetection assay: PMID 16914199]
   occurs in: postsynaptic membrane (part of hippocampal formation) [PMID 16914199]
2. activity of Slc8a1 [electron microscopy, immunodetection assay: PMID 16914199]
   occurs in: postsynaptic membrane (part of cerebral cortex) [PMID 16914199]

Gene products: Slc8a1